Pathway figure: Dual redox modulation of piplartine in parasite and host immune cells
Paper: Piplartine as an Innovative Natural Product With Dual Antiparasitic and Immunomodulatory Actions. Lucas Fukui-Silva, et al. J Immunol Res. 2026;2026(NA). PMC13140805, F3

Caption: Dual redox modulation of piplartine in parasite and host immune cells. The left panel (red tones) represents the prooxidant activity of piplartine in parasites, where it induces excessive reactive oxygen species (ROS), mitochondrial damage, and apoptosis. The right panel (blue tones) illustrates its antioxidant and anti‐inflammatory actions in host immune cells, where it activates the Nrf2–HO‐1 pathway and suppresses NF‐κB–mediated inflammation, restoring redox balance and immune homeostasis
